Rosmarinic Acid
Sus scrofa, Comparative Toxicogenomics Database, MeSH D000097123

Rosmarinic Acid results in decreased activity of protein:
- COMT (PMID 27270453)

Effects on cell and tissue processes:
- Rosmarinic Acid results in decreased alpha-amylase activity, in Pancreas (PMID 28724199)
